PTPN18 (protein tyrosine phosphatase, non-receptor type 18 (brain-derived))
Signalling relations curated in SPIKE. Organism: Homo sapiens.

- Upstream: CREB1 activates (+) PTPN18 by transcription regulation. CREB1 TF target genes [Sherman 2010, PMID 20864035]
- Interacts with: TEC [PMID 14679216]